Organism: Salmonella typhi

Sub-pathway: GMP from guanine
Step 1 of 1: Xanthine-guanine phosphoribosyltransferase, gene gpt (STY0362), UniProt P0A278, EC 2.4.2.-, 2.4.2.22
  guanine + 5-phospho-alpha-D-ribose 1-diphosphate => GMP + diphosphate [RHEA:25424]
  xanthine + 5-phospho-alpha-D-ribose 1-diphosphate => XMP + diphosphate [RHEA:10800]
  hypoxanthine + 5-phospho-alpha-D-ribose 1-diphosphate => IMP + diphosphate [RHEA:17973]
  Cofactors: Mg(2+)
  Location: Cell inner membrane; Peripheral membrane protein
  Evidence for the pathway: by sequence model

Pathway: GMP biosynthesis via salvage pathway (purine metabolism) in Salmonella typhi.
